hexadecanoyl-[acyl-carrier protein],reduced-ferredoxin:oxygen oxidoreductase (9,10 cis-dehydrogenating)
KEGG reaction R08161

Equation:
Hexadecanoyl-[acp] + 2 Reduced ferredoxin + Oxygen + 2 H+ <=> Hexadecenoyl-[acyl-carrier protein] + 2 Oxidized ferredoxin + 2 H2O

Compounds:
- H2O (C00001, H2O)
- Oxygen (C00007, O2)
- H+ (C00080, H)
- Reduced ferredoxin (C00138)
- Oxidized ferredoxin (C00139)
- Hexadecanoyl-[acp] (C05764, C16H31OSR)
- Hexadecenoyl-[acyl-carrier protein] (C16520, C16H29OSR)

Substrate-product pairs:
- Hexadecanoyl-[acp] / Hexadecenoyl-[acyl-carrier protein] (RC00917)

Pathways:
- Fatty acid biosynthesis (map00061)
- Metabolic pathways (map01100)

Enzymes:
- 1.14.99.7 Transferred to (EC 1.14.19.2)

Orthologs:
- acyl-[acyl-carrier protein] desaturase (FAB2, SSI2, K03921): Arabidopsis FTM1, SSI2, AT3G02610, AT3G02620, AT3G02630, AT5G16230, AT5G16240
- acyl-[acyl-carrier protein] desaturase (desA2, K03922)
